EC 3.4.21.69: activated protein C (thrombin-activated peptidase)

Reaction catalysed:
- Degradation of blood coagulation factors Va and VIIIa
Other names: activated blood coagulation factor XIV; autoprothrombin IIA; protein C (activated)
Comments:
- One of the gamma-carboxyglutamic acid-containing coagulation factors.
- The enzyme plays an important role in regulating anticoagulation, inflammation, and cell death by proteolytically inactivating the blood coagulation factors factor Va and factor VIIIa.
- Formed from protein C, the proenzyme that circulates in plasma, by the action of a complex of thrombin with thrombomodulin.
- Protein C can also be activated by serine endopeptidases present in several snake venoms.
- Belongs to peptidase family S1.
Class: Hydrolases (EC 3.-.-.-) > Acting on peptide bonds (peptidases) (EC 3.4.-.-) > Serine endopeptidases (EC 3.4.21.-)

Swiss-Prot proteins (11 in 11 organisms):
- Bos taurus (Bovine): PROC (P00745)
- Canis lupus familiaris (Dog) (Canis familiaris): PROC (Q28278)
- Capra hircus (Goat): PROC (Q28315)
- Equus caballus (Horse): PROC (Q28380)
- Felis catus (Cat) (Felis silvestris catus): PROC (Q28412)
- Homo sapiens (Human): PROC (P04070)
- Macaca mulatta (Rhesus macaque): PROC (Q28506)
- Mus musculus (Mouse): Proc (P33587)
- Oryctolagus cuniculus (Rabbit): PROC (Q28661)
- Rattus norvegicus (Rat): Proc (P31394)
- Sus scrofa (Pig): PROC (Q9GLP2)
